MNXR203640: reaction in the MetaNetX namespace

Reaction: alpha-L-fucose + a beta-D-galactosyl-(1->4)-N-acetyl-beta-D-glucosaminyl derivative = an alpha-L-Fuc-(1->2)-beta-D-Gal-(1->4)-beta-D-GlcNAc derivative + H2O
Not balanced or not checked.
Compounds:
- alpha-L-fucose (MNXM1364298; chebi:42548), C6H12O5, charge 0, SMILES C[C@@H]1O[C@@H](O)[C@@H](O)[C@H](O)[C@@H]1O
- a beta-D-galactosyl-(1->4)-N-acetyl-beta-D-glucosaminyl derivative (MNXM730686; chebi:133507), C14H24NO11*, charge 0, SMILES [*]O[C@@H]1O[C@H](CO)[C@@H](O[C@@H]2O[C@H](CO)[C@H](O)[C@H](O)[C@H]2O)[C@H](O)[C@H]1NC(C)=O
- an alpha-L-Fuc-(1->2)-beta-D-Gal-(1->4)-beta-D-GlcNAc derivative (MNXM163304; chebi:133510), C20H34NO15*, charge 0, SMILES [*]O[C@@H]1O[C@H](CO)[C@@H](O[C@@H]2O[C@H](CO)[C@H](O)[C@H](O)[C@H]2O[C@@H]2O[C@@H](C)[C@@H](O)[C@@H](O)[C@@H]2O)[C@H](O)[C@H]1NC(C)=O
- H2O (WATER; mnx:WATER), H2O, charge 0, SMILES [H]O[H]

The same reaction in each source database:
- Rhea 82807: an alpha-L-Fuc-(1->2)-beta-D-Gal-(1->4)-beta-D-GlcNAc derivative + H2O = a beta-D-galactosyl-(1->4)-N-acetyl-beta-D-glucosaminyl derivative + L-fucose
